CKS2 (CDC28 protein kinase regulatory subunit 2)
Signalling relations curated in SPIKE. Organism: Homo sapiens.

- Upstream: HINFP activates (+) CKS2 by transcription regulation [Medina 2007, PMID 17974976]
- Downstream: CKS2 activates (+) centromere-kinetochore by physical interaction, acting on CENPE [Spruck 2003, PMID 12714746]
- Interacts with: EEF1A1 (IP) [PMID 16169070]; TSC22D4 (IP) [PMID 16189514, 16713569]; CDK1 (IP) [PMID 2227411, 16189514]; CCR5 (Y2H) [PMID 17145710]; UNC119 (IP) [PMID 16169070]; ESPL1 [PMID 15989971]